Regulated operon: yfiV
Organism: Bacillus subtilis 168
Source: DBTBS 4.1

Genes
Genes Synonyms Direction Genome position Function COG ID
yfiV
- 916124..916606 COG1846K

Operon evidence: Northern blotting; upstream gene is on the opposite strand
Reference: BSORF

Promoters

No Data

Terminator

Terminator sequence Absolute position Position from stop codon Free energy [kcal/mol] Downstream of
AGTAAGTCTGTCATCCGCAAACTGCGGGAGCAGGCTTTTTTTATTTGACA
     >>>>>>>>>>>>>>   <<<<<<<<<<<<<
916086..916115
9..38
-17.3
yfiV
